Dopamine release in the brain, decreased leads to Locomotor activity, decreased
Key event relationship 1497, AOP-Wiki
Upstream event: Dopamine release in the brain, decreased
Downstream event: Locomotor activity, decreased

Part of:
- Inhibition of CYP7B activity leads to decreased reproductive success via decreased locomotor activity (AOP 218)